Regulon: TrpR regulon
Organism: Serratia proteamaculans 568
Source: RegPrecise 3
Regulator type: Transcription factor
Regulation mode: repressor
Size: 8 genes in 3 operons
Method: comparative genomics reconstruction; positions are relative to the first gene's start codon
Biological process: Tryptophan biosynthesis
Effector: Tryptophan
Regulator family: TrpR
Regulator locus tag: Spro_0676
Regulog: TrpR - Enterobacteriales

Regulated operons:
Operon trpE-trpD-trpD-trpC-trpB-trpA
  Site: CGAACCAGTTAACTAGTACA at -219 (score 6.2)
  trpE (Spro_2667): Anthranilate synthase, aminase component (EC 4.1.3.27)
  trpD (Spro_2668): Anthranilate synthase, amidotransferase component (EC 4.1.3.27) / Anthranilate phosphoribosyltransferase (EC 2.4.2.18)
  trpD (Spro_2669): Anthranilate synthase, amidotransferase component (EC 4.1.3.27) / Anthranilate phosphoribosyltransferase (EC 2.4.2.18)
  trpC (Spro_2670): Indole-3-glycerol phosphate synthase (EC 4.1.1.48) / Phosphoribosylanthranilate isomerase (EC 5.3.1.24)
  trpB (Spro_2671): Tryptophan synthase beta chain (EC 4.2.1.20)
  trpA (Spro_2672): Tryptophan synthase alpha chain (EC 4.2.1.20)
Operon trpR
  Site: TGTACTAGTTAAATAGTATG at -30 (score 6.2)
  trpR (Spro_0676): Trp operon repressor
Operon mtr
  Site: TGTACCATTGAGCTAGTACA at -58 (score 5.3)
  mtr (Spro_3236): Tryptophan-specific transport protein
